1-deoxy-D-xylulose 5-phosphate biosynthesis in Shewanella sp. (strain MR-4)

Class: Metabolic intermediate biosynthesis

Sub-pathway: 1-deoxy-D-xylulose 5-phosphate from D-glyceraldehyde 3-phosphate and pyruvate
Step 1 of 1: 1-deoxy-D-xylulose-5-phosphate synthase, gene dxs (Shewmr4_2731), UniProt Q0HGL5, EC 2.2.1.7
  D-glyceraldehyde 3-phosphate + pyruvate + H(+) = 1-deoxy-D-xylulose 5-phosphate + CO2 [RHEA:12605]
  Cofactors: Mg(2+), thiamine diphosphate
  Evidence for the pathway: by sequence model
